A compound

[Properties]
* Formula: C10H15NS
* Exact mass: 181.0925
* Mol weight: 181.30

[Classification]
* Narcotics and psychotropics in Japan [br08308.html] > Narcotics by Cabinet Order Article 1 (163 substances)

This compound is 4-Methylthioamphetamine.
KEGG compound C22804
Also called: 4-MTA; alpha-Methyl-4-methylthiophenethylamine

[Cross-references]
* CAS: 14116-06-4
* PubChem: 497620159
* ChEBI: 233986
